Organism: Streptococcus pyogenes serotype M3 (strain ATCC BAA-595 / MGAS315)

Sub-pathway: N-acetyl-alpha-D-glucosamine 1-phosphate from alpha-D-glucosamine 6-phosphate (route II)
Step 2 of 2: Bifunctional protein GlmU, gene glmU (SpyM3_0312), UniProt P0DB62, EC 2.7.7.23, 2.3.1.157
  alpha-D-glucosamine 1-phosphate + acetyl-CoA = N-acetyl-alpha-D-glucosamine 1-phosphate + CoA + H(+) [RHEA:13725]
  N-acetyl-alpha-D-glucosamine 1-phosphate + UTP + H(+) = UDP-N-acetyl-alpha-D-glucosamine + diphosphate [RHEA:13509]
  Cofactors: Mg(2+)
  Location: Cytoplasm
  Function: Catalyzes the last two sequential reactions in the de novo biosynthetic pathway for UDP-N-acetylglucosamine (UDP-GlcNAc). The C-terminal domain catalyzes the transfer of acetyl group from acetyl coenzyme A to glucosamine-1-phosphate (GlcN-1-P) to produce N-acetylglucosamine-1-phosphate (GlcNAc-1-P), which is converted into UDP-GlcNAc by the transfer of uridine 5-monophosphate (from uridine 5-triphosphate), a reaction catalyzed by the N-terminal domain.
  Evidence for the pathway: by sequence model

Sub-pathway: UDP-N-acetyl-alpha-D-glucosamine from N-acetyl-alpha-D-glucosamine 1-phosphate
Step 1 of 1: Bifunctional protein GlmU, gene glmU (SpyM3_0312), UniProt P0DB62, EC 2.7.7.23, 2.3.1.157
  alpha-D-glucosamine 1-phosphate + acetyl-CoA = N-acetyl-alpha-D-glucosamine 1-phosphate + CoA + H(+) [RHEA:13725]
  N-acetyl-alpha-D-glucosamine 1-phosphate + UTP + H(+) = UDP-N-acetyl-alpha-D-glucosamine + diphosphate [RHEA:13509]
  Cofactors: Mg(2+)
  Location: Cytoplasm
  Function: Catalyzes the last two sequential reactions in the de novo biosynthetic pathway for UDP-N-acetylglucosamine (UDP-GlcNAc). The C-terminal domain catalyzes the transfer of acetyl group from acetyl coenzyme A to glucosamine-1-phosphate (GlcN-1-P) to produce N-acetylglucosamine-1-phosphate (GlcNAc-1-P), which is converted into UDP-GlcNAc by the transfer of uridine 5-monophosphate (from uridine 5-triphosphate), a reaction catalyzed by the N-terminal domain.
  Evidence for the pathway: by sequence model

Pathway: UDP-N-acetyl-alpha-D-glucosamine biosynthesis (nucleotide-sugar biosynthesis) in Streptococcus pyogenes serotype M3 (strain ATCC BAA-595 / MGAS315).
